5-chloro-5-deoxy-D-ribono-gamma-lactone (cpd23523) in ModelSEED biochemistry

formula C5H7ClO4, charge 0, mass 166.0; SMILES O=C1OC(CCl)[C@@H](O)[C@H]1O; InChIKey CBQUKTYYJALFIT-FJWSOENFSA-N

MetaCyc CPD-12672

Formed in:
- H2O [inside] + ATP [inside] + 5-chloro-5-deoxy-D-ribono-gamma-lactone [outside] => ADP [inside] + Phosphate [inside] + H+ [inside] + 5-chloro-5-deoxy-D-ribono-gamma-lactone [inside] (rxn18403, EC 3.6.3.17)
- NAD + 5-chloro-5-deoxy-D-ribose <=> NADH + H+ + 5-chloro-5-deoxy-D-ribono-gamma-lactone (rxn22070)
Consumed in:
- H2O + 5-chloro-5-deoxy-D-ribono-gamma-lactone => H+ + 5-chloro-5-deoxy-D-ribonate (rxn22071)